KCNJ14 (Homo sapiens): relations recorded in Comparative Toxicogenomics Database

KCNJ14 is affected by Arsenic [PMID 21291286]; Resveratrol [PMID 23557933]; aflatoxin B1 [PMID 27153756]; aristolochic acid A [PMID 33212167]; barium(0) [PMID 10938328, 17347781]; benzo[a]pyrene [PMID 27901495, 30157460]; cisplatin [PMID 27392435]; copper(II) sulfate [PMID 19549813]; crocidolite asbestos [PMID 29523930]; hydrogen peroxide [PMID 20044591]; menadione [PMID 20044591]; naphthoquinone [PMID 23811387]; quercetin [PMID 21632981]; sulforaphane [PMID 31838189]; urethane [PMID 28818685]; valproic acid [PMID 29154799].